A compound

Properties:
Formula: C35H36MgN4O5
Exact mass: 616.2536
Mol weight: 616.99

Reactions:
Chlorophyllide + 2 Reduced ferredoxin + ATP + H2O + 2 H+ <=> this compound + 2 Oxidized ferredoxin + ADP + Orthophosphate (R09053, EC 1.3.7.15)
this compound + H2O <=> 3-Hydroxyethylbacteriochlorophyllide a (R09054, EC 4.2.1.165)

Pathways:
Porphyrin metabolism (map00860)
Biosynthesis of secondary metabolites (map01110)

Name of this compound: 3-Vinylbacteriochlorophyllide a
KEGG compound C18152
Also called: 3-Deacetyl-3-vinylbacteriochlorophyllide a

Cross-references:
PubChem: 96024369
ChEBI: 74628
